Cosmetics (part 2 of 2)
Homo sapiens, Comparative Toxicogenomics Database, MeSH D003358

- [[Plasticizers co-treated with Cosmetics co-treated with Flame Retardants co-treated with perfluorooctanoic acid co-treated with Phytoestrogens] affects aspartate metabolic process] which affects the abundance of Aspartic Acid, in MCF-7 Cells (PMID 33325755)
- [[Plasticizers co-treated with Cosmetics co-treated with Flame Retardants co-treated with perfluorooctanoic acid co-treated with Phytoestrogens] affects aspartate metabolic process] which affects the abundance of N-acetylaspartate, in MCF-7 Cells (PMID 33325755)
- [Plasticizers co-treated with Cosmetics co-treated with Flame Retardants co-treated with perfluorooctanoic acid co-treated with Phytoestrogens] affects ATP metabolic process, in MCF-7 Cells (PMID 33325755)
- [[Plasticizers co-treated with Cosmetics co-treated with Flame Retardants co-treated with perfluorooctanoic acid co-treated with Phytoestrogens] affects ATP metabolic process] which affects the abundance of Adenosine Triphosphate, in MCF-7 Cells (PMID 33325755)
- [Plasticizers co-treated with Cosmetics co-treated with Flame Retardants co-treated with perfluorooctanoic acid co-treated with Phytoestrogens] affects carnitine metabolic process, in MCF-7 Cells (PMID 33325755)
- [[Plasticizers co-treated with Cosmetics co-treated with Flame Retardants co-treated with perfluorooctanoic acid co-treated with Phytoestrogens] affects carnitine metabolic process] which affects the abundance of Acetylcarnitine, in MCF-7 Cells (PMID 33325755)
- [[Plasticizers co-treated with Cosmetics co-treated with Flame Retardants co-treated with perfluorooctanoic acid co-treated with Phytoestrogens] affects carnitine metabolic process] which affects the abundance of butyrylcarnitine, in MCF-7 Cells (PMID 33325755)
- [[Plasticizers co-treated with Cosmetics co-treated with Flame Retardants co-treated with perfluorooctanoic acid co-treated with Phytoestrogens] affects carnitine metabolic process] which affects the abundance of decanoylcarnitine, in MCF-7 Cells (PMID 33325755)
- [[Plasticizers co-treated with Cosmetics co-treated with Flame Retardants co-treated with perfluorooctanoic acid co-treated with Phytoestrogens] affects carnitine metabolic process] which affects the abundance of isobutyryl-1-carnitine, in MCF-7 Cells (PMID 33325755)
- [[Plasticizers co-treated with Cosmetics co-treated with Flame Retardants co-treated with perfluorooctanoic acid co-treated with Phytoestrogens] affects carnitine metabolic process] which affects the abundance of octanoylcarnitine, in MCF-7 Cells (PMID 33325755)
- [[Plasticizers co-treated with Cosmetics co-treated with Flame Retardants co-treated with perfluorooctanoic acid co-treated with Phytoestrogens] affects carnitine metabolic process] which affects the abundance of Palmitoylcarnitine, in MCF-7 Cells (PMID 33325755)
- [[Plasticizers co-treated with Cosmetics co-treated with Flame Retardants co-treated with perfluorooctanoic acid co-treated with Phytoestrogens] affects carnitine metabolic process] which affects the abundance of propionylcarnitine, in MCF-7 Cells (PMID 33325755)
- [Plasticizers co-treated with Cosmetics co-treated with Flame Retardants co-treated with perfluorooctanoic acid co-treated with Phytoestrogens] affects CDP metabolic process, in MCF-7 Cells (PMID 33325755)
- [[Plasticizers co-treated with Cosmetics co-treated with Flame Retardants co-treated with perfluorooctanoic acid co-treated with Phytoestrogens] affects CDP metabolic process] which affects the abundance of Cytidine Diphosphate, in MCF-7 Cells (PMID 33325755)
- [Plasticizers co-treated with Cosmetics co-treated with Flame Retardants co-treated with perfluorooctanoic acid co-treated with Phytoestrogens] affects citrate metabolic process, in MCF-7 Cells (PMID 33325755)
- [[Plasticizers co-treated with Cosmetics co-treated with Flame Retardants co-treated with perfluorooctanoic acid co-treated with Phytoestrogens] affects citrate metabolic process] which affects the abundance of Citric Acid, in MCF-7 Cells (PMID 33325755)
- [Plasticizers co-treated with Cosmetics co-treated with Flame Retardants co-treated with perfluorooctanoic acid co-treated with Phytoestrogens] affects creatine metabolic process, in MCF-7 Cells (PMID 33325755)
- [[Plasticizers co-treated with Cosmetics co-treated with Flame Retardants co-treated with perfluorooctanoic acid co-treated with Phytoestrogens] affects creatine metabolic process] which affects the abundance of Phosphocreatine, in MCF-7 Cells (PMID 33325755)
- [Plasticizers co-treated with Cosmetics co-treated with Flame Retardants co-treated with perfluorooctanoic acid co-treated with Phytoestrogens] affects CTP metabolic process, in MCF-7 Cells (PMID 33325755)
- [[Plasticizers co-treated with Cosmetics co-treated with Flame Retardants co-treated with perfluorooctanoic acid co-treated with Phytoestrogens] affects CTP metabolic process] which affects the abundance of Cytidine Triphosphate, in MCF-7 Cells (PMID 33325755)
- Cosmetics results in decreased establishment of skin barrier, in Skin (PMID 26911728)
- [Plasticizers co-treated with Cosmetics co-treated with Flame Retardants co-treated with perfluorooctanoic acid co-treated with Phytoestrogens] affects ethanolamine metabolic process, in MCF-7 Cells (PMID 33325755)
- [[Plasticizers co-treated with Cosmetics co-treated with Flame Retardants co-treated with perfluorooctanoic acid co-treated with Phytoestrogens] affects ethanolamine metabolic process] which affects the abundance of phosphorylethanolamine, in MCF-7 Cells (PMID 33325755)
- [Plasticizers co-treated with Cosmetics co-treated with Flame Retardants co-treated with perfluorooctanoic acid co-treated with Phytoestrogens] affects fatty acid metabolic process, in MCF-7 Cells (PMID 33325755)
- [[Plasticizers co-treated with Cosmetics co-treated with Flame Retardants co-treated with perfluorooctanoic acid co-treated with Phytoestrogens] affects fatty acid metabolic process] which affects the abundance of stearic acid, in MCF-7 Cells (PMID 33325755)
- [Plasticizers co-treated with Cosmetics co-treated with Flame Retardants co-treated with perfluorooctanoic acid co-treated with Phytoestrogens] affects GDP-mannose metabolic process, in MCF-7 Cells (PMID 33325755)
- [[Plasticizers co-treated with Cosmetics co-treated with Flame Retardants co-treated with perfluorooctanoic acid co-treated with Phytoestrogens] affects GDP-mannose metabolic process] which affects the abundance of Guanosine Diphosphate Mannose, in MCF-7 Cells (PMID 33325755)
- [Plasticizers co-treated with Cosmetics co-treated with Flame Retardants co-treated with perfluorooctanoic acid co-treated with Phytoestrogens] affects GDP metabolic process, in MCF-7 Cells (PMID 33325755)
- [[Plasticizers co-treated with Cosmetics co-treated with Flame Retardants co-treated with perfluorooctanoic acid co-treated with Phytoestrogens] affects GDP metabolic process] which affects the abundance of Guanosine Diphosphate, in MCF-7 Cells (PMID 33325755)
- [Plasticizers co-treated with Cosmetics co-treated with Flame Retardants co-treated with perfluorooctanoic acid co-treated with Phytoestrogens] affects glucose metabolic process, in MCF-7 Cells (PMID 33325755)
- [[Plasticizers co-treated with Cosmetics co-treated with Flame Retardants co-treated with perfluorooctanoic acid co-treated with Phytoestrogens] affects glucose metabolic process] which affects the abundance of glucose-1,6-bisphosphate, in MCF-7 Cells (PMID 33325755)
- [Plasticizers co-treated with Cosmetics co-treated with Flame Retardants co-treated with perfluorooctanoic acid co-treated with Phytoestrogens] affects glutamate metabolic process, in MCF-7 Cells (PMID 33325755)
- [[Plasticizers co-treated with Cosmetics co-treated with Flame Retardants co-treated with perfluorooctanoic acid co-treated with Phytoestrogens] affects glutamate metabolic process] which affects the abundance of Glutamic Acid, in MCF-7 Cells (PMID 33325755)
- [[Plasticizers co-treated with Cosmetics co-treated with Flame Retardants co-treated with perfluorooctanoic acid co-treated with Phytoestrogens] affects glutamate metabolic process] which affects the abundance of N-acetylglutamic acid, in MCF-7 Cells (PMID 33325755)
- [[Plasticizers co-treated with Cosmetics co-treated with Flame Retardants co-treated with perfluorooctanoic acid co-treated with Phytoestrogens] affects glutamate metabolic process] which affects the abundance of Pyrrolidonecarboxylic Acid, in MCF-7 Cells (PMID 33325755)
- [Plasticizers co-treated with Cosmetics co-treated with Flame Retardants co-treated with perfluorooctanoic acid co-treated with Phytoestrogens] affects glutathione metabolic process, in MCF-7 Cells (PMID 33325755)
- [[Plasticizers co-treated with Cosmetics co-treated with Flame Retardants co-treated with perfluorooctanoic acid co-treated with Phytoestrogens] affects glutathione metabolic process] which affects the abundance of Glutathione, in MCF-7 Cells (PMID 33325755)
- [[Plasticizers co-treated with Cosmetics co-treated with Flame Retardants co-treated with perfluorooctanoic acid co-treated with Phytoestrogens] affects glutathione metabolic process] which affects the abundance of Glutathione Disulfide, in MCF-7 Cells (PMID 33325755)
- [Plasticizers co-treated with Cosmetics co-treated with Flame Retardants co-treated with perfluorooctanoic acid co-treated with Phytoestrogens] affects glycerol-3-phosphate biosynthetic process, in MCF-7 Cells (PMID 33325755)
- [[Plasticizers co-treated with Cosmetics co-treated with Flame Retardants co-treated with perfluorooctanoic acid co-treated with Phytoestrogens] affects glycerol-3-phosphate biosynthetic process] which affects the abundance of alpha-glycerophosphoric acid, in MCF-7 Cells (PMID 33325755)
- [Plasticizers co-treated with Cosmetics co-treated with Flame Retardants co-treated with perfluorooctanoic acid co-treated with Phytoestrogens] affects glycine metabolic process, in MCF-7 Cells (PMID 33325755)
- [[Plasticizers co-treated with Cosmetics co-treated with Flame Retardants co-treated with perfluorooctanoic acid co-treated with Phytoestrogens] affects glycine metabolic process] which affects the abundance of Glycine, in MCF-7 Cells (PMID 33325755)
- [Plasticizers co-treated with Cosmetics co-treated with Flame Retardants co-treated with perfluorooctanoic acid co-treated with Phytoestrogens] affects GTP metabolic process, in MCF-7 Cells (PMID 33325755)
- [[Plasticizers co-treated with Cosmetics co-treated with Flame Retardants co-treated with perfluorooctanoic acid co-treated with Phytoestrogens] affects GTP metabolic process] which affects the abundance of Guanosine Triphosphate, in MCF-7 Cells (PMID 33325755)
- [Plasticizers co-treated with Cosmetics co-treated with Flame Retardants co-treated with perfluorooctanoic acid co-treated with Phytoestrogens] affects lactate metabolic process, in MCF-7 Cells (PMID 33325755)
- [[Plasticizers co-treated with Cosmetics co-treated with Flame Retardants co-treated with perfluorooctanoic acid co-treated with Phytoestrogens] affects lactate metabolic process] which affects the abundance of Lactic Acid, in MCF-7 Cells (PMID 33325755)
- [Plasticizers co-treated with Cosmetics co-treated with Flame Retardants co-treated with perfluorooctanoic acid co-treated with Phytoestrogens] affects leucine metabolic process, in MCF-7 Cells (PMID 33325755)
- [[Plasticizers co-treated with Cosmetics co-treated with Flame Retardants co-treated with perfluorooctanoic acid co-treated with Phytoestrogens] affects leucine metabolic process] which affects the abundance of Leucine, in MCF-7 Cells (PMID 33325755)
- [Plasticizers co-treated with Cosmetics co-treated with Flame Retardants co-treated with perfluorooctanoic acid co-treated with Phytoestrogens] affects lipid metabolic process, in MCF-7 Cells (PMID 33325755)
- [Plasticizers co-treated with Cosmetics co-treated with Flame Retardants co-treated with perfluorooctanoic acid co-treated with Phytoestrogens] affects malate metabolic process, in MCF-7 Cells (PMID 33325755)
- [[Plasticizers co-treated with Cosmetics co-treated with Flame Retardants co-treated with perfluorooctanoic acid co-treated with Phytoestrogens] affects malate metabolic process] which affects the abundance of malic acid, in MCF-7 Cells (PMID 33325755)
- [Plasticizers co-treated with Cosmetics co-treated with Flame Retardants co-treated with perfluorooctanoic acid co-treated with Phytoestrogens] affects NAD metabolic process, in MCF-7 Cells (PMID 33325755)
- [[Plasticizers co-treated with Cosmetics co-treated with Flame Retardants co-treated with perfluorooctanoic acid co-treated with Phytoestrogens] affects NAD metabolic process] which affects the abundance of NAD, in MCF-7 Cells (PMID 33325755)
- [Plasticizers co-treated with Cosmetics co-treated with Flame Retardants co-treated with perfluorooctanoic acid co-treated with Phytoestrogens] affects palmitic acid metabolic process, in MCF-7 Cells (PMID 33325755)
- [[Plasticizers co-treated with Cosmetics co-treated with Flame Retardants co-treated with perfluorooctanoic acid co-treated with Phytoestrogens] affects palmitic acid metabolic process] which affects the abundance of Palmitic Acid, in MCF-7 Cells (PMID 33325755)
- [Plasticizers co-treated with Cosmetics co-treated with Flame Retardants co-treated with perfluorooctanoic acid co-treated with Phytoestrogens] affects pantothenate metabolic process, in MCF-7 Cells (PMID 33325755)
- [[Plasticizers co-treated with Cosmetics co-treated with Flame Retardants co-treated with perfluorooctanoic acid co-treated with Phytoestrogens] affects pantothenate metabolic process] which affects the abundance of Pantothenic Acid, in MCF-7 Cells (PMID 33325755)
- [Plasticizers co-treated with Cosmetics co-treated with Flame Retardants co-treated with perfluorooctanoic acid co-treated with Phytoestrogens] affects proline metabolic process, in MCF-7 Cells (PMID 33325755)
- [[Plasticizers co-treated with Cosmetics co-treated with Flame Retardants co-treated with perfluorooctanoic acid co-treated with Phytoestrogens] affects proline metabolic process] which affects the abundance of Proline, in MCF-7 Cells (PMID 33325755)
- [Plasticizers co-treated with Cosmetics co-treated with Flame Retardants co-treated with perfluorooctanoic acid co-treated with Phytoestrogens] affects taurine metabolic process, in MCF-7 Cells (PMID 33325755)
- [[Plasticizers co-treated with Cosmetics co-treated with Flame Retardants co-treated with perfluorooctanoic acid co-treated with Phytoestrogens] affects taurine metabolic process] which affects the abundance of Taurine, in MCF-7 Cells (PMID 33325755)
- [Plasticizers co-treated with Cosmetics co-treated with Flame Retardants co-treated with perfluorooctanoic acid co-treated with Phytoestrogens] affects thymidine metabolic process, in MCF-7 Cells (PMID 33325755)
- [[Plasticizers co-treated with Cosmetics co-treated with Flame Retardants co-treated with perfluorooctanoic acid co-treated with Phytoestrogens] affects thymidine metabolic process] which affects the abundance of Thymidine, in MCF-7 Cells (PMID 33325755)
- [Plasticizers co-treated with Cosmetics co-treated with Flame Retardants co-treated with perfluorooctanoic acid co-treated with Phytoestrogens] affects tryptophan metabolic process, in MCF-7 Cells (PMID 33325755)
- [[Plasticizers co-treated with Cosmetics co-treated with Flame Retardants co-treated with perfluorooctanoic acid co-treated with Phytoestrogens] affects tryptophan metabolic process] which affects the abundance of Tryptophan, in MCF-7 Cells (PMID 33325755)
- [Plasticizers co-treated with Cosmetics co-treated with Flame Retardants co-treated with perfluorooctanoic acid co-treated with Phytoestrogens] affects UDP-glucose metabolic process, in MCF-7 Cells (PMID 33325755)
- [[Plasticizers co-treated with Cosmetics co-treated with Flame Retardants co-treated with perfluorooctanoic acid co-treated with Phytoestrogens] affects UDP-glucose metabolic process] which affects the abundance of Uridine Diphosphate Glucose, in MCF-7 Cells (PMID 33325755)
- [Plasticizers co-treated with Cosmetics co-treated with Flame Retardants co-treated with perfluorooctanoic acid co-treated with Phytoestrogens] affects UDP metabolic process, in MCF-7 Cells (PMID 33325755)
- [[Plasticizers co-treated with Cosmetics co-treated with Flame Retardants co-treated with perfluorooctanoic acid co-treated with Phytoestrogens] affects UDP metabolic process] which affects the abundance of Uridine Diphosphate, in MCF-7 Cells (PMID 33325755)
- [[Plasticizers co-treated with Cosmetics co-treated with Flame Retardants co-treated with perfluorooctanoic acid co-treated with Phytoestrogens] affects UDP metabolic process] which affects the abundance of Uridine Diphosphate N-Acetylglucosamine, in MCF-7 Cells (PMID 33325755)
- [Plasticizers co-treated with Cosmetics co-treated with Flame Retardants co-treated with perfluorooctanoic acid co-treated with Phytoestrogens] affects uridine metabolic process, in MCF-7 Cells (PMID 33325755)
- [[Plasticizers co-treated with Cosmetics co-treated with Flame Retardants co-treated with perfluorooctanoic acid co-treated with Phytoestrogens] affects uridine metabolic process] which affects the abundance of Uridine, in MCF-7 Cells (PMID 33325755)
- [[Plasticizers co-treated with Cosmetics co-treated with Flame Retardants co-treated with perfluorooctanoic acid co-treated with Phytoestrogens] affects uridine metabolic process] which affects the abundance of Uridine Diphosphate Glucuronic Acid, in MCF-7 Cells (PMID 33325755)
- [Plasticizers co-treated with Cosmetics co-treated with Flame Retardants co-treated with perfluorooctanoic acid co-treated with Phytoestrogens] affects UTP metabolic process, in MCF-7 Cells (PMID 33325755)
- [[Plasticizers co-treated with Cosmetics co-treated with Flame Retardants co-treated with perfluorooctanoic acid co-treated with Phytoestrogens] affects UTP metabolic process] which affects the abundance of Uridine Triphosphate, in MCF-7 Cells (PMID 33325755)
